hsa-miR-548ao-3p
Homo sapiens, miRTarBase

Content: experimentally tested microRNA to target interactions; genes are those of the organism named

Weak evidence from HITS-CLIP, PMID 23824327 (1):
- UBA6 (ubiquitin like modifier activating enzyme 6)

Weak evidence from PAR-CLIP, PMID 20371350 (2):
- KCNJ15 (potassium inwardly rectifying channel subfamily J member 15)
- FICD (FIC domain protein adenylyltransferase)

Weak evidence from PAR-CLIP, PMID 21572407 (2):
PPP2R5C, SPTLC2

Weak evidence from PAR-CLIP, PMID 22012620 (2):
ASAP3, MECP2

Weak evidence from PAR-CLIP, PMID 22291592 (1):
- UQCR10 (ubiquinol-cytochrome c reductase, complex III subunit X)

Weak evidence from PAR-CLIP, PMID 23592263 (6):
APOBEC3F, GRINA, PELO, RILPL1, TNFRSF10D, ZNF844

Weak evidence from PAR-CLIP, PMID 26701625 (4):
- GAN (gigaxonin)
- PPP2R2A (protein phosphatase 2 regulatory subunit Balpha)
- SKI (SKI proto-oncogene)
- ATG12 (autophagy related 12)

Weak evidence from PAR-CLIP, PMID 27292025 (3):
CCL16 WASHC2C ZNF107
